A pathway in Homo sapiens.

Interactions (the order is not curated; it follows the arrows of the diagram):
1. RBBP7 is linked to EZH2
2. RBBP7 is linked to EED
3. EZH2 is linked to TRIM35
4. EZH2 is linked to MORC3
5. EZH2 is linked to SETX
6. EZH2 is linked to JMJ (JARID2)
7. TRIM35 is linked to JMJ (JARID2)
8. MORC3 is linked to JMJ (JARID2)
9. SETX is linked to JMJ (JARID2)
10. EED is linked to TRIM35
11. EED is linked to STK38
12. EED is linked to MORC3
13. EED is linked to SETX
14. EED is linked to JMJ (JARID2)
15. STK38 is linked to EZH2
16. STK38 is linked to JMJ (JARID2)
17. AEBP2 is linked to JMJ (JARID2)
18. MTF2 is linked to TRIM35
19. MTF2 is linked to STK38
20. MTF2 is linked to EZH1
21. MTF2 is linked to EED
22. MTF2 is linked to RBBP4
23. MTF2 is linked to SUZ12
24. MTF2 is linked to ELL
25. EZH1 is linked to STK38
26. EZH1 is linked to JMJ (JARID2)
27. RBBP4 is linked to JMJ (JARID2)
28. SUZ12 is linked to JMJ (JARID2)
29. ELL is linked to JMJ (JARID2)
30. BCLAF1 is linked to JMJ (JARID2)
31. BCLAF1 is linked to THRAP3 (PMID 18794151)
32. THRAP3 is linked to JMJ (JARID2)

Genes and proteins (16): MTF2, ELL, JARID2, TRIM35, STK38, THRAP3, BCLAF1, SETX, MORC3, RBBP7, AEBP2, EZH2, EED, SUZ12, EZH1, RBBP4

This is the pathway: Interactome of polycomb repressive complex 2 (PRC2)
Organism: Homo sapiens. WikiPathways WP2916.
Classified as: regulatory pathway

A proposed interactome of Polycomb repressive complex 2 (PRC2), based on proteomics. PRC2 has histone methyltransferase activity and primarily trimethylates histone H3 on lysine 27, a mark of transcriptionally silent chromatin, and is required for initial targeting of genomic region (PRC Response Elements or PRE) to be silenced.
Based on figure 1B in Shen et al.

References:
- Bracken CP et al. (2008) Regulation of cyclin D1 RNA stability by SNIP1. Cancer Res. PMID 18794151
- Shen X et al. (2009) Jumonji modulates polycomb activity and self-renewal versus differentiation of stem cells. Cell. PMID 20064376